Organism: Homo sapiens

Regulation collected from pathway and interaction resources:
- RAF1 (RAF proto-oncogene serine/threonine-protein kinase) acts on [this gene product] [BioGRID, HINT, HPRD, IntAct, Lit-BM-17, PhosphoPoint, SPIKE; PMID 7791872, 9867809, 10454553, 20361980, 7862125, 8756332, 9115221, 16189514]
- RAP1GDS1 (Rap1 GTPase-GDP dissociation stimulator 1) activates [this gene product] [HINT, HPRD, InnateDB, Lit-BM-17, SIGNOR, SPIKE; PMID 11948427, 33961781, 20709748, 21242305, 16189514]
- BRAF (Serine/threonine-protein kinase B-raf) acts on [this gene product] [BioGRID, HINT, HPRD, PhosphoPoint; PMID 16507992, 10454553, 26280580, 9560161]
- RAPGEF2 (Rap guanine nucleotide exchange factor 2) activates [this gene product] [CA1, HINT, HPRD, SIGNOR; PMID 10608883, 10608844, 10934204, 24290981]
- RAPGEF5 (Rap guanine nucleotide exchange factor 5) activates [this gene product] [BioGRID, HINT, HPRD, KEGG, SIGNOR; PMID 10777494, 10934204, 15856025, 21791615]
- RAPGEF1 (Rap guanine nucleotide exchange factor 1) activates [this gene product] [CA1, Cui2007, DIP, KEGG, Wang; PMID 8524240, 9560161, 22081014]
- RAPGEF3 (Rap guanine nucleotide exchange factor 3) activates [this gene product] [CA1, Cui2007, HINT, KEGG, SIGNOR, Wang; PMID 9853756, 10777494, 15856025]
- PRKACA (cAMP-dependent protein kinase catalytic subunit alpha) inhibits (majority of sources) or activates [this gene product] [CA1, Cui2007, HPRD, HPRD-phos, KEGG, PhosphoPoint, PhosphoSite, SIGNOR, Wang, iPTMnet, phosphoELM; PMID 8463283, 9867809]
- RAP1GAP (Rap1 GTPase-activating protein 1) inhibits (majority of sources) or activates [this gene product] [CA1, Cui2007, KEGG, SIGNOR, Wang; PMID 15141215, 22173489]
- RAPGEF4 (Rap guanine nucleotide exchange factor 4) activates [this gene product] [SIGNOR, Wang; PMID 10777494, 21478675]
- RAPGEF6 (Rap guanine nucleotide exchange factor 6) activates [this gene product] [HPRD, KEGG; PMID 11524421, 12581858]
- TSC2 (Tuberin) inhibits [this gene product] [BioGRID, CA1; PMID 12147258, 7608212]
- BMX (Cytoplasmic tyrosine-protein kinase BMX) acts on [this gene product] [HPRD, InnateDB, PhosphoPoint; PMID 15207703]
- DEF6 (Differentially expressed in FDCP 6 homolog) activates [this gene product] [SIGNOR; PMID 26483383]
- KRIT1 (Krev interaction trapped protein 1) inhibits [this gene product] [HPRD, KEGG, Wang; PMID 9285558]
- NTRK1 (High affinity nerve growth factor receptor) activates [this gene product] [HPRD, PhosphoPoint, Wang; PMID 11466412]
- PRKACB (cAMP-dependent protein kinase catalytic subunit beta) activates [this gene product] [NetworKIN, Wang; PMID 17570479]
- RASGRP2 (RAS guanyl-releasing protein 2) activates [this gene product] [HPRD, KEGG, NetPath, SPIKE, Wang; PMID 14702343]
- RASGRP3 (Ras guanyl-releasing protein 3) activates [this gene product] [CA1, KEGG; PMID 10934204]
- SIPA1 (Signal-induced proliferation-associated protein 1) inhibits (majority of sources) or activates [this gene product] [CA1, KEGG, Wang; PMID 12059963]
- Signalling regulators without a cited paper, each activates [this gene product]: BDNF, CAMKK2, CBL, CDH1, CRK, CRKL, DAB1, DOK4, EPOR, FGFR4, FRS2, FRS3, GAB2, GDNF, GFRA1, ITGAM, ITGB2, JAK2, KIDINS220, MAPK7, NGF, NTRK2, OXSR1, PIM1, PRKACG, PTPN11, RET, STK16, TIMP2, YES1 [Wang]; CAMK2A, DOCK4, PRKCI, PRKD3, RASGRF2, RASGRP1, SIPA1L1, SIPA1L2 [KEGG]; MAP3K7 [PhosphoNetworks, Wang]; PRKX [HPRD, PhosphoSite, Wang, phosphoELM]
- Signalling regulators without a cited paper, each acts on [this gene product]: PRKY [HPRD, PhosphoSite, phosphoELM]
- AR (Androgen receptor) regulates transcription of [this gene product] [HTRIdb; PMID 20610535]
- ESR1 (Estrogen receptor) regulates transcription of [this gene product] [HTRIdb; PMID 18414489]
- FOXP3 (Forkhead box protein P3) regulates transcription of [this gene product] [HTRIdb; PMID 20554955]
- STAT6 (Signal transducer and activator of transcription 6) regulates transcription of [this gene product] [PAZAR; PMID 21828071]
- TRIM28 (Transcription intermediary factor 1-beta) regulates transcription of [this gene product] [PAZAR; PMID 17542650]
- TWIST1 (Twist-related protein 1) represses transcription of [this gene product] [SIGNOR, TRRUST, DoRothEA confidence D; PMID 19051271]
- TWIST2 (Twist-related protein 2) represses transcription of [this gene product] [SIGNOR, TRRUST, DoRothEA confidence D; PMID 19051271]
- hsa-miR-337-3p targets the mRNA of [this gene product] [miRTarBase; PMID 22723956, 33748908]
- hsa-miR-590-3p targets the mRNA of [this gene product] [miRTarBase; PMID 33332780]
- Phosphorylation at Ser180 by PRKACA [HPRD, KEA, PhosphoSite, SIGNOR, phosphoELM; PMID 9867809]; PRKX [HPRD, PhosphoSite, phosphoELM]; PRKY [HPRD, PhosphoSite, phosphoELM]
- Binding partners, no direction known: BIN1 [HPRD, InnateDB; PMID 15207703]; ELOA [HPRD, InnateDB; PMID 15207703]; FADD [HPRD, InnateDB; PMID 15207703]; FAF1 [HPRD, InnateDB; PMID 15207703]; FAS [BioGRID, HPRD, InnateDB, Lit-BM-17; PMID 15207703, 25241761]; HDAC1 [HPRD, InnateDB; PMID 15207703]; MTNR1A [HPRD, SPIKE; PMID 17215244, 17145710]; PDE6D [HINT, HPRD, InnateDB, Lit-BM-17, SPIKE; PMID 11786539, 11980706, 30257685, 16189514]; RABAC1 [HPRD, SPIKE; PMID 11335720, 16189514]; [this gene product] [HINT, HPRD, NetPath; PMID 10224125, 7791872, 14702343]; TNFRSF10C [HPRD, InnateDB; PMID 15207703]

Intercellular roles and location: intracellular, plasma membrane
SIGNOR pathways: GLP-1 and GIP receptor signaling in PDAC
NetPath pathways: B cell receptor (BCR); Brain-derived neurotrophic factor (BDNF); Epidermal growth factor receptor (EGFR); Interleukin-3 (IL-3); T Cell Receptor (TCR); Thyroid-stimulating hormone (TSH)

Target: RAP1A
Identifier: P62834
Protein name: Ras-related protein Rap-1A